Koduru2022 - Lactobacillus casei BL23 (BioModels MODEL2210190002): Valine, leucine and isoleucine degradation
Organism: Lacticaseibacillus casei BL23
8 reactions and 8 genes.

1. 4-aminobutanoate:2-oxoglutarate aminotransferase, EC 2.6.1.19
   4-Aminobutanoate + 2-Oxoglutarate => L-Glutamate + Succinic semialdehyde  (cytoplasm)
   Genes: COBRAProtein37 [LCABL_RS11405]

2. alcohol dehydrogenase (Isobutanol), EC 1.1.1.1
   Isobutyric acid + NAD+ <=> H+ + Isobutyraldehyde + NADH  (cytoplasm)
   Genes: COBRAProtein40 [LCABL_RS04130]

3. 3-hydroxyisobutyrate dehydrogenase, EC 1.1.1.31
   3-Hydroxy-2-methylpropanoate + NAD+ => 2-Methyl-3-oxopropanoate + H+ + NADH  (cytoplasm)
   Genes: COBRAProtein312 [LCABL_RS01215] or COBRAProtein313 [LCABL_RS15015]

4. 2 oxoisovalerate dehydrogenase acylating 4 methyl 2 oxopentaoate, EC 1.2.1.25
   4-Methyl-2-oxopentanoate + CoA + NAD+ <=> CO2 + Isovaleryl-CoA + NADH  (cytoplasm)
   Genes: COBRAProtein53 [LCABL_RS07505] and COBRAProtein52 [LCABL_RS07500] and COBRAProtein54 [LCABL_RS07510] and COBRAProtein55 [LCABL_RS07515]

5. 2 oxoisovalerate dehydrogenase acylating 3 methyl 2 oxobutanoate, EC 1.2.1.25
   3-Methyl-2-oxobutanoate + CoA + NAD+ <=> CO2 + Isobutyryl_CoA + NADH  (cytoplasm)
   Genes: COBRAProtein53 [LCABL_RS07505] and COBRAProtein52 [LCABL_RS07500] and COBRAProtein54 [LCABL_RS07510] and COBRAProtein55 [LCABL_RS07515]

6. 2 oxoisovalerate dehydrogenase acylating 3 methyl 2 oxopentanoate, EC 1.2.1.25
   (S)-3-Methyl-2-oxopentanoate + CoA + NAD+ <=> 2 Methylbutanoyl CoA + CO2 + NADH  (cytoplasm)
   Genes: COBRAProtein53 [LCABL_RS07505] and COBRAProtein52 [LCABL_RS07500] and COBRAProtein54 [LCABL_RS07510] and COBRAProtein55 [LCABL_RS07515]

7. 3-hydroxyisobutyrate dehydrogenase, EC 1.1.1.31
   3-Hydroxyisobutyrate + NAD+ => H+ + (S)-Methylmalonate semialdehyde + NADH  (cytoplasm)
   Genes: COBRAProtein312 [LCABL_RS01215]

8. 4-methyl-2-oxopentanoate decarboxylase, EC 4.1.1.72
   4-Methyl-2-oxopentanoate + H+ => 3-methylbutanal + CO2  (cytoplasm)